Cortisol biosynthesis and the first reported forms of Congenital Adrenal Hyperplasia (CAH)
Role of a Disordered Steroid Metabolome in the Elucidation of Sterol and Steroid Biosynthesis. Cedric H. L. Shackleton. Lipids. ;47(1):1-12. PMC3564490, F1

Cortisol biosynthesis and the first reported forms of Congenital Adrenal Hyperplasia (CAH). Identifying urinary metabolites and defining these conditions confirmed the postulated adrenal biosynthetic pathway determined by in vitro experimentation. The first form of CAH investigated was 21-hydroxylase deficiency [], followed by 11β-hydroxylase deficiency [] and 3β-hydroxysteroid dehydrogenase deficiency []. LAH patients [] essentially had absence of urinary metabolites, with adrenal cholesterol build-up. 17-Hydroxylase deficiency [] was the final form defined during the classical era. The major urinary metabolites are shown in italics, steroid hormones and their precursors in conventional script

Automatic matches of the figure's words to Homo sapiens gene names (unchecked): STAR, GUCY2C, CD163L1, DSG4, HSD3B1, UTP25
